BUB1 (BUB1 mitotic checkpoint serine/threonine kinase)
Homo sapiens, iPTMnet

Substrates (phosphorylation sites) (2):
- CDC20 (cell division cycle 20): S153 (HPRD); S161 (HPRD); S41 (HPRD); S72 (HPRD); S92 (HPRD); T157 (HPRD); S153 (SIGNOR); S161 (SIGNOR); S41 (SIGNOR); S72 (SIGNOR); S92 (SIGNOR); T157 (SIGNOR); PMID 15525512, 18669648, 19413330, 18767875
- H2AC11 (H2A clustered histone 11): T121 (SIGNOR); PMID 19965387
